SynGO synapse annotation of Rps21
GO-CAM causal activity model. Organism: Mus musculus.
Rationale: 14/5/2018 Pim rule: NAS_CPLX_1 rationale: Polyribosomes are present in dendritic spines (PMID:12165474, electron microscopy). RS21 is a generally accepted constituent of the ribosome. No functions of RS21 are known independent from the ribosomal complex. Inference to term 'ribosome (GO:0005840)' part_of 'postsynapse (GO:0098794)' is trivial. C_ref CC: PMID:12165474 (dendritic spine head) P_inf CC: SynGO ID #622 P_inf CC additional: - Distler et al.(2014), PMID:25211037, Table S1, prep:synapse Complex membership: RS21 protein is a fixed member of the 40S ribosomal subunit complex. - Shown in crystal structure (PMID:28138070, see Fig.1, name: es21) - GO annotations to 'structural constituent of ribosome' (ISO and IEA). Experimental description: Briefly adult mouse brains (2-16 months, 20 animals, 10 g wet weight) were homogenized ... p. 915
Gene products: Rps21

Annotated activities:
1. activity of Rps21 [PMID 16452087]
   occurs in: ribosome (part of postsynapse) [PMID 16452087]